Candidate Homo sapiens genes, from OCR of the figure and alias matching: HOTAIR, AGO2, STC2

Caption: HOTAIR competitively binds to miR‐206, thereby promoting STC2 expression, activating PI3K/AKT signalling pathway
Paper: Long non‐coding RNA HOTAIR/microRNA‐206 sponge regulates STC2 and further influences cell biological functions in head and neck squamous cell carcinoma. Tiancheng Li, et al. Cell Prolif. 2019 Sep;52(5):e12651. PMC6797510, Figure 10
Pathway figure: HOTAIR competitively binds to miR‐206, thereby promoting STC2 expression, activating PI3K/AKT signalling pathway
